Relations of Homo sapiens RPS27P13 in Comparative Toxicogenomics Database, through Pathway Commons

RPS27P13 is affected by chloropicrin [PMID 26352163, 28476498].